CAPZA1P1 (Homo sapiens): relations recorded in Comparative Toxicogenomics Database

CAPZA1P1 is affected by AM-251 [PMID 16500647].